MNXR166242: procollagen-proline 3-dioxygenase

Reaction: L-prolyl-[collagen] (MNXM1090343) + 2-oxoglutarate (MNXM1368744) + O2 (MNXM735438) = trans-3-hydroxy-L-prolyl-[collagen] (MNXM1090344) + CO2 (MNXM13) + succinate (MNXM25)
Not balanced or not checked.
Compounds:
- L-prolyl-[collagen] (MNXM1090343; rheaG:11676)
- 2-oxoglutarate (MNXM1368744; chebi:16810), C5H4O5, charge -2, SMILES O=C([O-])CCC(=O)C(=O)[O-]
- O2 (MNXM735438; chebi:15379), O2, charge 0, SMILES O=O
- trans-3-hydroxy-L-prolyl-[collagen] (MNXM1090344; rheaG:11678)
- CO2 (MNXM13; chebi:16526), CO2, charge 0, SMILES O=C=O
- succinate (MNXM25; chebi:30031), C4H4O4, charge -2, SMILES O=C([O-])CCC(=O)[O-]
EC numbers: 1.14.11.7 (procollagen-proline 3-dioxygenase)

The same reaction in each source database:
- Rhea 22872: L-prolyl-[collagen] + 2-oxoglutarate + O2 = trans-3-hydroxy-L-prolyl-[collagen] + succinate + CO2
